Organism: Homo sapiens
Source: CORUM
Cell line: HEK293T cells, OCI-AML3 cells
Purification: coimmunoprecipitation; fluorescent resonance energy transfer; western blot; flag tag
Reference: PMID 34067359

Subunits (2):
- DNMT3A (DNA methyltransferase 3 alpha): DNA (cytosine-5)-methyltransferase 3A
- CDK1 (cyclin dependent kinase 1): Cyclin-dependent kinase 1

Complex: CDK1-DNMT3A complex
DNMT3A is responsible for de novo DNA methylation. It catalyzes the transfer of methyl groups to the CpG-rich regions of active chromatin, leading to gene inactivation, and participates in cell differentiation, development, preservation of chromosomal integrity, parental imprinting, and X-chromosome inactivation. EZH2 interacts with the conserved PHD-like motifs in DNMT3A and DNMT3B, and direct physical contact between EZH2 and DNMT3A is necessary to control CpG methylation of promoters in the EZH2 target genes MYT1, WNT1, KCNA1, and CRN1. CDK1 could compete with EZH2 to bind to the PHD-like motif of DNMT3A. DNMT3A mutation-induced CDK1 overexpression promotes leukemogenesis by modulating the interaction between EZH2 and DNMT3A (PMID: 34067359).
Functions: DNA (cytosine-5-)-methyltransferase activity; cyclin-dependent protein kinase activity
Disease: DNMT3A mutations are frequently identified in acute myeloid leukemia (AML) and indicate poor prognosis (PMID: 34067359).
Drugs: The two DNMT inhibitors azacitidine (5-Aza) and decitabine are hypomethylating agents (HMAs) currently approved for clinical use (PMID: 29301553). They are the most commonly used nucleoside agents in cancer. After cellular uptake, the first limiting step is the ATP-dependent phosphorylation of nucleosides to form monophosphorylated nucleotides. These monophosphorylated nucleotides are incorporated into DNA in the place of cytosine. Then, DNMTs recognize the azacytosine-guanine dinucleotide and catalyze the methylation reaction by forming a covalent bond with the cytosine ring. The covalent complex at C6 cannot be resolved through b-elimination, because of the presence of a nitrogen atom at position 5. Covalently trapped DNMTs are degraded, resulting in the depletion of cellular DNMTs. Decitabine can decrease DNMT1 and DNMT3A expression, reversing abnormal transcription activation, while azacitidine only targets DNMT1 (PMID: 34452630).
